Pathway figure: Myocardial bioenergetics in the healthy and in the diabetic heart
Paper: Heart failure in diabetes. Stanislovas S. Jankauskas, et al. Metabolism. ;125:154910-154910. PMC8941799, F1
Automatic matches of the figure's words to Homo sapiens gene names (unchecked): CPT2, GPI, HK2, GAPDH, OGT

Caption: 6-P-gluconolactone: 6-phospho-gluconolactone; Acetyl-CoA: acetyl coenzyme A; ADP: Adenosine diphosphate; ATP: Adenosine triphosphate; CD36/FAT: Cluster of differentiation 36/fatty acid translocase; CPT1: Carnitine palmitoyl transferase I; CPT2: Carnitine palmitoyl transferase II; ETC: Electron transport chain; Fructose-6-P: fructose-6-phosphate; G6PDH: Glucose-6-phosphate dehydrogenase; GAPDH: Glyceraldehyde 3-phosphate dehydrogenase; GFAT: Glutamine fructose-6-phosphate aminotransferase; Glucosamine-6-P: glucosamine-6-phosphate; Glucose-6-P: glucose-6-phosphate; GLUT1: Glucose transporter type 1; GLUT4: Glucose transporter type 4; GPI: Glucose-6-phosphate isomerase; HBP: hexosamine biosynthetic pathway; HK2: hexokinase 2; IMM: inner mitochondrial membrane; NAD: Nicotinamide adenine dinucleotide; NOX: NADPH oxidase; O-GlcNAcylation: O-linked-N-acetylglucosaminylation; OGT: O-linked N-acetylglucosaminyltransferase; OMM: outer mitochondrial membrane; PDH: pyruvate dehydrogenase; RNS: reactive nitrogen species; ROS: reactive oxygen species; TCA: tricarboxylic acid cycle; UDP-GlcNAc: Uridine diphosphate N-acetylglucosamine.
